bucidarasin C
Homo sapiens, Comparative Toxicogenomics Database, MeSH C456404

Effects on cell and tissue processes:
- bucidarasin C results in decreased cellular metabolic process, in KB Cells (PMID 11814793)
- bucidarasin C results in decreased cellular metabolic process, in A549 Cells (PMID 11814793)
- bucidarasin C results in decreased cellular metabolic process, in Ovary, Cell Line, Tumor (PMID 11814793)
- bucidarasin C results in decreased cellular metabolic process, in Kidney, Cell Line, Tumor (PMID 11814793)
- bucidarasin C results in decreased cellular metabolic process, in Intestine, Large, Cell Line, Tumor (PMID 11814793)
- bucidarasin C results in decreased cellular metabolic process, in MCF-7 Cells (PMID 11814793)
- bucidarasin C results in decreased cellular metabolic process, in Bone and Bones, Cell Line, Tumor (PMID 11814793)
- bucidarasin C results in decreased cellular metabolic process, in Brain, Cell Line, Tumor (PMID 11814793)
- bucidarasin C results in decreased cellular metabolic process, in Melanocytes, Cell Line, Tumor (PMID 11814793)
